(2E,4Z)-decadienoyl-CoA + NADPH + H(+) = (3E)-decenoyl-CoA + NADP(+)
Rhea reaction RHEA:84571

Participants:
- (2E,4Z)-decadienoyl-CoA [(2E,4Z)-deca-2,4-dienoyl-CoA(4−)]: CHEBI:137593; formula C31H46N7O17P3S, charge -4; SMILES CCCCC/C=C\C=C\C(=O)SCCNC(=O)CCNC(=O)[C@H](O)C(C)(C)COP(=O)([O-])OP(=O)([O-])OC[C@H]1O[C@@H](n2cnc3c(N)ncnc32)[C@H](O)[C@@H]1OP(=O)([O-])[O-]
- NADPH [NADPH(4−)]: CHEBI:57783; formula C21H26N7O17P3, charge -4; SMILES NC(=O)C1=CN([C@@H]2O[C@H](COP(=O)([O-])OP(=O)([O-])OC[C@H]3O[C@@H](n4cnc5c(N)ncnc54)[C@H](OP(=O)([O-])[O-])[C@@H]3O)[C@@H](O)[C@H]2O)C=CC1
- H(+) [hydron]: CHEBI:15378; formula H, charge 1; SMILES [H+]
- (3E)-decenoyl-CoA [trans-dec-3-enoyl-CoA(4−)]: CHEBI:84793; formula C31H48N7O17P3S, charge -4; SMILES CCCCCC/C=C/CC(=O)SCCNC(=O)CCNC(=O)[C@H](O)C(C)(C)COP(=O)([O-])OP(=O)([O-])OC[C@H]1O[C@@H](n2cnc3c(N)ncnc32)[C@H](O)[C@@H]1OP(=O)([O-])[O-]
- NADP(+) [NADP(3−)]: CHEBI:58349; formula C21H25N7O17P3, charge -3; SMILES NC(=O)c1ccc[n+]([C@@H]2O[C@H](COP(=O)([O-])OP(=O)([O-])OC[C@H]3O[C@@H](n4cnc5c(N)ncnc54)[C@H](OP(=O)([O-])[O-])[C@@H]3O)[C@@H](O)[C@H]2O)c1
Reaction SMILES (left to right): CCCCC/C=C\C=C\C(=O)SCCNC(=O)CCNC(=O)[C@H](O)C(C)(C)COP(=O)([O-])OP(=O)([O-])OC[C@H]1O[C@@H](N2C=NC3=C2N=CN=C3N)[C@H](O)[C@@H]1OP(=O)([O-])[O-].NC(=O)C1=CN([C@@H]2O[C@H](COP(=O)([O-])OP(=O)([O-])OC[C@H]3O[C@@H](N4C=NC5=C4N=CN=C5N)[C@H](OP(=O)([O-])[O-])[C@@H]3O)[C@@H](O)[C@H]2O)C=CC1.[H+]>>CCCCCC/C=C/CC(=O)SCCNC(=O)CCNC(=O)[C@H](O)C(C)(C)COP(=O)([O-])OP(=O)([O-])OC[C@H]1O[C@@H](N2C=NC3=C2N=CN=C3N)[C@H](O)[C@@H]1OP(=O)([O-])[O-].NC(=O)C1=CC=C[N+]([C@@H]2O[C@H](COP(=O)([O-])OP(=O)([O-])OC[C@H]3O[C@@H](N4C=NC5=C4N=CN=C5N)[C@H](OP(=O)([O-])[O-])[C@@H]3O)[C@@H](O)[C@H]2O)=C1
Status: preliminary, chemically balanced.
Comment: Inferred from experimental evidence in parent RHEA:61892.
Specific form of: a (2E,4Z)-dienoyl-CoA + NADPH + H(+) = a 4,5-saturated-(3E)-enoyl-CoA + NADP(+) (RHEA:61892)

Enzymes curated in Swiss-Prot (3 proteins, 3 organisms):
- Homo sapiens (Human): DECR1, 2,4-dienoyl-CoA reductase [(3E)-enoyl-CoA-producing], mitochondrial (Q16698; physiological direction left-to-right; curator inference; PMID:15531764, PMID:26474213)
- Mus musculus (Mouse): Decr1, 2,4-dienoyl-CoA reductase [(3E)-enoyl-CoA-producing], mitochondrial (Q9CQ62; physiological direction left-to-right; by similarity)
- Rattus norvegicus (Rat): Decr1, 2,4-dienoyl-CoA reductase [(3E)-enoyl-CoA-producing], mitochondrial (Q64591; physiological direction left-to-right; by similarity)

Literature: PMID:10760462, PMID:26474213
